Organism: Escherichia coli O7:K1 (strain IAI39 / ExPEC)

Sub-pathway: 7,8-dihydroneopterin triphosphate from GTP
Step 1 of 1: GTP cyclohydrolase 1, gene folE (ECIAI39_2292), UniProt B7NMB8, EC 3.5.4.16
  GTP + H2O = 7,8-dihydroneopterin 3'-triphosphate + formate + H(+) [RHEA:17473]
  Evidence for the pathway: by sequence model

Pathway: 7,8-dihydroneopterin triphosphate biosynthesis (cofactor biosynthesis) in Escherichia coli O7:K1 (strain IAI39 / ExPEC).
